Class: voltage-gated ion channel

Ligands:
- Endogenous: cyclic AMP (activator, agonist; pKi 6.3; mouse; PMID 9634236)
- Endogenous: cyclic GMP (activator, agonist; pKi 5.2; mouse; PMID 9634236)
- Approved drug: clonidine (channel blocker, antagonist; pIC50 5.1; mouse; PMID 17261653)
- Approved drug: ivabradine (channel blocker, antagonist, non-selective; pIC50 5.6; mouse; PMID 16387796)
- PIP2 (activator; pEC50 5.0; mouse; PMID 17074978)
- cyclic CMP (activator; pEC50 4.5; mouse; PMID 22715094)
- Cs+ (channel blocker, antagonist, non-selective; pIC50 3.7; human; PMID 16043489)
- EC18 (channel blocker; pEC50 4.7; mouse; PMID 22091830)
- MEL57A (channel blocker; pEC50 4.9; mouse; PMID 22091830)
- Mg2+ (channel blocker; pIC50 3.2; mouse; PMID 18579800)
- ZD7288 (channel blocker, antagonist, non-selective; pIC50 4.4; human; PMID 16043489)
- cilobradine (channel blocker, antagonist; pIC50 5.1; human; PMID 16387796)
- zatebradine (channel blocker, antagonist; pIC50 5.7; human; PMID 16387796)

Rank order of potency: cyclic AMP > cyclic GMP (Mouse)

Target: HCN2
Family: Cyclic nucleotide-regulated channels (CNG)
Genes: human HCN2; mouse Hcn2; rat Hcn2